# phosphatidylinositol phospholipase C, gamma-1
KEGG ortholog K01116
Symbol: PLCG1
EC: 3.1.4.11

Reactions catalysed
- 1-Phosphatidyl-D-myo-inositol + H2O <=> Inositol 1-phosphate + 1,2-Diacyl-sn-glycerol (R03332)
- 1-Phosphatidyl-D-myo-inositol 4,5-bisphosphate + H2O <=> D-myo-Inositol 1,4,5-trisphosphate + 1,2-Diacyl-sn-glycerol (R03435)
- 1-Phosphatidyl-1D-myo-inositol 4-phosphate + H2O <=> 1D-myo-Inositol 1,4-bisphosphate + 1,2-Diacyl-sn-glycerol (R10952)

Pathways
- Inositol phosphate metabolism (map00562)
- Metabolic pathways (map01100)
- EGFR tyrosine kinase inhibitor resistance (map01521)
- ErbB signaling pathway (map04012)
- Ras signaling pathway (map04014)
- Rap1 signaling pathway (map04015)
- Calcium signaling pathway (map04020)
- Chemokine signaling pathway (map04062)
- NF-kappa B signaling pathway (map04064)
- HIF-1 signaling pathway (map04066)
- Phosphatidylinositol signaling system (map04070)
- Phospholipase D signaling pathway (map04072)
- Axon guidance (map04360)
- VEGF signaling pathway (map04370)
- IgSF CAM signaling (map04517)
- Neutrophil extracellular trap formation (map04613)
- Natural killer cell mediated cytotoxicity (map04650)
- Th1 and Th2 cell differentiation (map04658)
- Th17 cell differentiation (map04659)
- T cell receptor signaling pathway (map04660)
- Fc epsilon RI signaling pathway (map04664)
- Fc gamma R-mediated phagocytosis (map04666)
- Leukocyte transendothelial migration (map04670)
- Neurotrophin signaling pathway (map04722)
- Inflammatory mediator regulation of TRP channels (map04750)
- Thyroid hormone signaling pathway (map04919)
- AGE-RAGE signaling pathway in diabetic complications (map04933)
- Growth hormone synthesis, secretion and action (map04935)
- Parkinson disease (map05012)
- Pathways of neurodegeneration - multiple diseases (map05022)
- Vibrio cholerae infection (map05110)
- Epithelial cell signaling in Helicobacter pylori infection (map05120)
- Shigellosis (map05131)
- Yersinia infection (map05135)
- Kaposi sarcoma-associated herpesvirus infection (map05167)
- Human immunodeficiency virus 1 infection (map05170)
- Coronavirus disease - COVID-19 (map05171)
- Pathways in cancer (map05200)
- Proteoglycans in cancer (map05205)
- MicroRNAs in cancer (map05206)
- Glioma (map05214)
- Non-small cell lung cancer (map05223)
- Hepatocellular carcinoma (map05225)
- Choline metabolism in cancer (map05231)
- PD-L1 expression and PD-1 checkpoint pathway in cancer (map05235)
- Lipid and atherosclerosis (map05417)

Modules
- Inositol phosphate metabolism, PI=> PIP2 => Ins(1,4,5)P3 => Ins(1,3,4,5)P4 (M00130)

Diseases
- Immune dysregulation, autoimmunity, and autoinflammation (H02792)

Functional classification
- KEGG Orthology (KO) > Brite Hierarchies > Protein families: genetic information processing > Membrane trafficking
- Enzymes > 3. Hydrolases > 3.1  Acting on ester bonds > 3.1.4  Phosphoric-diester hydrolases > 3.1.4.11  phosphoinositide phospholipase C
- Membrane trafficking > Exocytosis > Calcium ion-dependent exocytosis > Phospholipases
- Membrane trafficking > Endocytosis > Macropinocytosis > Phospholipase C

Genes in model organisms
- Homo sapiens (human): PLCG1
- Mus musculus (house mouse): Plcg1
- Drosophila melanogaster (fruit fly): sl
- Caenorhabditis elegans (nematode): plc-3
- Rattus norvegicus (rat): Plcg1
- Danio rerio (zebrafish): plcg1

Cross-references
- GO: 0004435

References
- Suh PG et al. Multiple roles of phosphoinositide-specific phospholipase C isozymes. BMB Rep 41:415-34 (2008) doi:10.5483/bmbrep.2008.41.6.415
- Carpenter G and Ji Q. Phospholipase C-gamma as a signal-transducing element. Exp Cell Res 253:15-24 (1999) doi:10.1006/excr.1999.4671
- Burgess WH et al. Characterization and cDNA cloning of phospholipase C-gamma, a major substrate for heparin-binding growth factor 1 (acidic fibroblast growth factor)-activated tyrosine kinase. Mol Cell Biol 10:4770-7 (1990) PMID:2167438
